conserved hypothetical protein (PA2839); also called ygiD

Organism: Pseudomonas aeruginosa PAO1
Location: Unknown
General function: oxidation-reduction process, cellular aromatic compound metabolic process
Specific function: oxidoreductase activity, zinc ion binding, oxidoreductase activity, acting on single donors with incorporation of molecular oxygen, ferrous iron binding

Gene Ontology
Function: oxidoreductase activity; zinc ion binding; oxidoreductase activity, acting on single donors with incorporation of molecular oxygen; ferrous iron binding
Process: oxidation-reduction process; cellular aromatic compound metabolic process